# The BLP Braun's Lipoprotein (Lpp) Family (TC 8.A.99)

Transporter Classification Database family. Class 8: Accessory Factors Involved in Transport; subclass 8.A: Auxiliary transport proteins.

The BLP Braun's Lipoprotein (Lpp) Family Gram-negative bacteria such as Escherichia coli are protected by a complex cell envelope with covalent and noncovalent protein interactions linking the outer membrane to the aqueous periplasmic region. Samsudin et al. 2017 showed that Braun's lipoprotein tilts and bends, and thereby lifts the cell wall closer to the outer membrane. Both monomers and dimers of the outer membrane porin OmpA can interact with peptidoglycan in the presence of Braun's lipoprotein, but in the absence of the latter, only dimers of OmpA show a propensity to form contacts with peptidoglycan. This provides one mechanism by which the cell wall attaches to the outer membrane (Samsudin et al. 2017).